Organism: Staphylococcus aureus (strain USA300 / TCH1516)

Sub-pathway: L-isoleucine from 2-oxobutanoate
Step 2 of 4: Ketol-acid reductoisomerase (NADP(+)), gene ilvC (USA300HOU_2051), UniProt A8Z4V9, EC 1.1.1.86
  (2R)-2,3-dihydroxy-3-methylbutanoate + NADP(+) = (2S)-2-acetolactate + NADPH + H(+) [RHEA:22068]
  (2R,3R)-2,3-dihydroxy-3-methylpentanoate + NADP(+) = (S)-2-ethyl-2-hydroxy-3-oxobutanoate + NADPH + H(+) [RHEA:13493]
  Cofactors: Mg(2+)
  Evidence for the pathway: by sequence model
Step 3 of 4: Dihydroxy-acid dehydratase, gene ilvD (USA300HOU_2048), UniProt A8Z4V6, EC 4.2.1.9
  (2R)-2,3-dihydroxy-3-methylbutanoate => 3-methyl-2-oxobutanoate + H2O [RHEA:24809]
  (2R,3R)-2,3-dihydroxy-3-methylpentanoate => (S)-3-methyl-2-oxopentanoate + H2O [RHEA:27694]
  Cofactors: [2Fe-2S] cluster, Mg(2+)
  Evidence for the pathway: by sequence model

Pathway: L-isoleucine biosynthesis (amino-acid biosynthesis) in Staphylococcus aureus (strain USA300 / TCH1516).
